Organism: Homo sapiens
Source: CORUM
Cell line: human PFD was assembled from individual subunits of PFD
Purification: electron microscopy; molecular sieving; electrophoretic mobility shift assay
Reference: PMID 12456645

Subunits (6):
- PFDN1 (prefoldin subunit 1): Prefoldin subunit 1
- PFDN2 (prefoldin subunit 2): Prefoldin subunit 2
- PFDN4 (prefoldin subunit 4): Prefoldin subunit 4
- PFDN5 (prefoldin subunit 5): Prefoldin subunit 5
- PFDN6 (prefoldin subunit 6): Prefoldin subunit 6
- VBP1 (VHL binding protein 1): Prefoldin subunit 3

Complex: Prefoldin complex
The biogenesis of the cytoskeletal proteins actin and tubulin involves interaction of nascent chains of each of the two proteins with the oligomeric protein prefoldin(PFD) and their subsequent transfer to the cytosolic chaperonin CCT (chaperonin containing TCP-1). PFD exists as a more complex oligomer assembled from six different proteins.
Synonyms: PFD complex
Functions: protein folding; cytoskeleton organization; prefoldin complex; actin cytoskeleton organization; protein stabilization
